# SCF(TIR1) ubiquitin ligase complex, variant CUL1-RBX1B-ASK8
Organism: Arabidopsis thaliana
Complex Portal accession: CPX-1542
Also called: CRL1 complex; Cullin-RING Ligase 1 complex; Cullin-RING ubiquitin Ligase 1 complex; Cullin-Really Interesting New Gene E3 Ligase 1; Cullin-RING E3 ubiquitin ligase 1; SCF-TIR1 ubiquitin-ligase complex
Assembly: Heterotetramer

SCF-TIR1 is a member of the SCF (Skp1-Cullin-F-box) E3 ubiquitin ligase family, which catalyse the last step of ubiquitination cascade, promoting transfer of ubiquitin from an E2 enzyme to form a covalent bond with a substrate lysine. It perceives auxin signal and degrades Aux/IAA transcription repressors.

Properties: CUL1 is elongated and functions as a scaffold in the complex. ASK8 binds to the N-terminal region of CUL1 and acts as an adapter recruiting the F-box protein TIR1 which binds to indole-3-acetic acid (IAA) and the substrate, Aux/IAA transcription repressors. RBX1B binds to the C-terminal cullin-homology domain of CUL1 and recruits E2 enzyme. The leucine-rich repeat domain of TIR1 contains an inositol hexakisphosphate co-factor and recognizes auxin and the Aux/IAA polypeptide substrate through a single surface pocket. Anchored to the base of the TIR1 pocket, auxin binds to a partially promiscuous site. Docked on top of auxin, the Aux/IAA substrate peptide occupies the rest of the TIR1 pocket and completely encloses the hormone-binding site. By filling in a hydrophobic cavity at the protein interface, auxin enhances the TIR1-substrate interactions by acting as a molecular glue.

Gene Ontology: response to auxin (GO:0009733); SCF ubiquitin ligase complex (GO:0019005); auxin-activated signaling pathway (GO:0009734)

Components:
1. myo-inositol hexakisphosphate (CHEBI:17401), 1 copy
2. zinc(2+) (CHEBI:29105), 3 copies
3. TIR1 (Protein TRANSPORT INHIBITOR RESPONSE 1, UniProt Q570C0), 1 copy
4. CUL1 (Cullin-1, UniProt Q94AH6), 1 copy
5. ASK8 (SKP1-like protein 8, UniProt Q9LSY1), 1 copy
6. RBX1B (RING-box protein 1b, UniProt Q9M2B0), 1 copy

Ligands: indole-3-acetic acid (IAA) (CHEBI:16411)
EC: 2.3.2.27
Evidence: biological system reconstruction evidence based on inference from background scientific knowledge used in manual assertion (ECO:0005547)
References: PMID 17410169, PMID 21554755